Curated chemical-gene interactions, Comparative Toxicogenomics Database
Organism: Homo sapiens

The compound results in decreased phosphorylation of protein:
- AKT1, RPS6KB1 (PMID 30661989)

Interactions in context:
- the compound inhibits the reaction [N-(4-(2-amino-3-chloropyridin-4-yloxy)-3-fluorophenyl)-4-ethoxy-1-(4-fluorophenyl)-2-oxo-1,2-dihydropyridine-3-carboxamide results in increased expression of and affects the localization of BIRC5 protein] (PMID 24444656)
- the compound inhibits the reaction [N-(4-(2-amino-3-chloropyridin-4-yloxy)-3-fluorophenyl)-4-ethoxy-1-(4-fluorophenyl)-2-oxo-1,2-dihydropyridine-3-carboxamide results in increased activity of GLB1 protein] (PMID 24444656)
- the compound affects the reaction [N-(4-(2-amino-3-chloropyridin-4-yloxy)-3-fluorophenyl)-4-ethoxy-1-(4-fluorophenyl)-2-oxo-1,2-dihydropyridine-3-carboxamide affects the phosphorylation of and affects the expression of RB1 protein] (PMID 24444656)

Effects on cell and tissue processes:
- the compound inhibits the reaction [N-(4-(2-amino-3-chloropyridin-4-yloxy)-3-fluorophenyl)-4-ethoxy-1-(4-fluorophenyl)-2-oxo-1,2-dihydropyridine-3-carboxamide inhibits the reaction [Cisplatin results in increased cell death]], in Breast, Cell Line, Tumor (PMID 24444656)
- the compound inhibits the reaction [N-(4-(2-amino-3-chloropyridin-4-yloxy)-3-fluorophenyl)-4-ethoxy-1-(4-fluorophenyl)-2-oxo-1,2-dihydropyridine-3-carboxamide inhibits the reaction [Doxorubicin results in increased cell death]], in Breast, Cell Line, Tumor (PMID 24444656)
- the compound inhibits the reaction [N-(4-(2-amino-3-chloropyridin-4-yloxy)-3-fluorophenyl)-4-ethoxy-1-(4-fluorophenyl)-2-oxo-1,2-dihydropyridine-3-carboxamide inhibits the reaction [Paclitaxel results in increased cell death]], in Breast, Cell Line, Tumor (PMID 24444656)
- the compound promotes the reaction [palbociclib results in decreased cell population proliferation], in Pancreas, Cell Line, Tumor (PMID 24986516)
- the compound results in decreased cell population proliferation, in Pancreas, Cell Line, Tumor (PMID 24986516)
- palbociclib promotes the reaction [the compound results in decreased cell population proliferation], in Pancreas, Cell Line, Tumor (PMID 24986516)
- the compound inhibits the reaction [N-(4-(2-amino-3-chloropyridin-4-yloxy)-3-fluorophenyl)-4-ethoxy-1-(4-fluorophenyl)-2-oxo-1,2-dihydropyridine-3-carboxamide results in increased cellular senescence], in Breast, Cell Line, Tumor (PMID 24444656)
- the compound inhibits the reaction [Hydrogen Peroxide results in increased positive regulation of cellular senescence], in Fetus, Cerebellum, Astrocytes, Cells, Cultured (PMID 32949572)
- the compound inhibits the reaction [Rotenone results in increased positive regulation of cellular senescence], in Fetus, Cerebellum, Astrocytes, Cells, Cultured (PMID 32949572)

Compound: (5-(2,4-bis((3S)-3-methylmorpholin-4-yl)pyrido(2,3-d)pyrimidin-7-yl)-2-methoxyphenyl)methanol (MeSH C546624)
